MNXR184442: reaction in the MetaNetX namespace

Reaction: a flavone (MNXM727065) + Reduced flavin (MNXM728242) + O2 (MNXM735438) = Flavin (MNXM729101) + H2O (WATER)
Not balanced or not checked.
Compounds:
- a flavone (MNXM727065; chebi:24043), C15O2*10, charge 0, SMILES [*]C1=C([*])C([*])=C(C2=C([*])C(=O)C3=C(O2)C([*])=C([*])C([*])=C3[*])C([*])=C1[*]
- Reduced flavin (MNXM728242; seedM:cpd21035), C12H11N4O2*, charge 0, SMILES [*]N1C2=CC(C)=C(C)C=C2NC2C(=O)NC(=O)N=C21
- O2 (MNXM735438; chebi:15379), O2, charge 0, SMILES O=O
- Flavin (MNXM729101; seedM:cpd11630), C12H9N4O2*, charge 0, SMILES [*]N1C2=CC(C)=C(C)C=C2N=C2C(=O)NC(=O)N=C21
- H2O (WATER; mnx:WATER), H2O, charge 0, SMILES [H]O[H]
EC numbers: 1.14.14.M29

The same reaction in each source database:
- ModelSEED rxn42140: O2 + Reduced flavin + Flavones = H2O + Flavin
